4,4'-disulfanediyldibutanoate degradation

3 reactions in ModelSEED biochemistry, ordered through shared intermediates.

1. unnamed reaction (rxn45518): NAD + 2 4-mercaptobutanoate <=> NADH + H+ + 3-carboxypropyl disulfide. EC 1.8.1.20; dG'0 5.3 +/- 0.5 kcal/mol (eQuilibrator)
2. unnamed reaction (rxn46040): O2 + 4-mercaptobutanoate => H2O + H+ + 4-oxo-4-sulfanylbutanoate
3. unnamed reaction (rxn43773): H2O + 4-oxo-4-sulfanylbutanoate => Succinate + H+ + H2S

Classes: Sulfur Compound Metabolism; Inorganic Nutrient Metabolism; Degradation/Utilization/Assimilation